POLQ (Homo sapiens): relations recorded in Comparative Toxicogenomics Database
Pathway Commons computed the links between genes from records about chemicals. Many just mean that two genes share a chemical or a treatment in the cited papers.

POLQ has its expression controlled by NOG [PMID 27188386].
POLQ has its state changed by AQP7 [PMID 11972053, 32406909]; AQP9 [PMID 11972053, 19341753, 32406909]; AS3MT [PMID 28537708, 32406909]; CTSL [PMID 23968587, 32406909]; GSTO1 [PMID 16930657, 32406909]; PNP [PMID 12928150, 19248796, 32406909]; SLCO1B1 [PMID 16479312, 32406909].
POLQ is affected by (-)-demecolcine [PMID 23649840]; Aflatoxin B2 alpha [PMID 30157460]; CGP 52608 [PMID 28238834]; Dasatinib [PMID 20579391]; Lasiocarpine [PMID 32234424]; N-Nitrosopyrrolidine [PMID 32234424]; Vincristine [PMID 23649840]; Zinc deficiency [PMID 18593933]; arsenite(3-) [PMID 32406909]; atrazine [PMID 22378314]; benzo[a]pyrene [PMID 27901495, 30157460, 32234424]; benzo[a]pyrene diol epoxide I [PMID 20018196, 20382639]; bis(2-chloroethyl) sulfide [PMID 25102026]; calcitriol [PMID 21592394]; carbamazepine [PMID 24752500]; cisplatin [PMID 27594783]; copper(II) sulfate [PMID 19549813]; coumestrol [PMID 19167446]; cyclosporin A [PMID 25562108]; cypermethrin [PMID 36063984]; diclofenac [PMID 24752500]; dioxygen [PMID 26516004]; dorsomorphin [PMID 27188386]; doxorubicin [PMID 30031762]; lead(0) [PMID 28903495].
POLQ is affected by paracetamol [PMID 22230336, 26690555, 33387578]; perfluorooctanoic acid [PMID 36326898]; quercetin [PMID 21632981]; sodium arsenite [PMID 29301061, 32844245]; sunitinib [PMID 31533062]; testosterone [PMID 21592394]; thapsigargin [PMID 22378314]; trichostatin A [PMID 24935251]; triclosan [PMID 30510588]; troglitazone [PMID 19140230]; urethane [PMID 28818685]; valproic acid [PMID 23179753, 26272509, 27188386].
POLQ is in a complex with G3BP1; RORA.